modulation, Unknown leads to Increased, HIF-1 alpha transcription
Key event relationship 802, AOP-Wiki
Upstream event: modulation, Unknown
Downstream event: Increased, HIF-1 alpha transcription

Part of:
- Unknown MIE leading to reproductive dysfunction via increased HIF-1alpha transcription (AOP 123)